# myoM

Organism: Dictyostelium discoideum
Source: Gene Ontology annotations (dictyBase)

Targets (1):
- rac1A (P34144), Rho GTPase: target of guanyl-nucleotide exchange factor activity, direct assay, PMID 11208126

Regulator gene: DDB_G0292262, Rac guanyl-nucleotide exchange factor
